# PI4KB
Type: protein
Organism: Homo sapiens
Identifier: Q9UBF8
Protein name: Phosphatidylinositol 4-kinase beta

Curated causal relations that act on it:
1. NCS1 (Neuronal calcium sensor 1) up-regulates the activity of PI4KB (indirect).
  Evidence (PMID 21104311; Rattus norvegicus): In chromaffin and PC12 cells, NCS-1 can enhance secretion via its activation of PI4 kinaseIIIb with the subsequent increase in PIP2 levels. PIP2 has been shown to be an important requirement for exocytosis
2. PRKD1 (Serine/threonine-protein kinase D1) up-regulates PI4KB by phosphorylation at Ser294 (SNLKRTAsNPKVENE).
  Evidence (PMID 16912074; Homo sapiens; The effect has been demonstrated using Q9UBF8-2): Binding of 14-3-3 proteins to pi4kiiibeta involved the pkd phosphorylation site ser294, evident from reduced 14-3-3 binding to a s294a pi4kiiibeta mutant. Phospho-specific binding of 14-3-3 proteins to phosphatidylinositol 4-kinase iii beta protects from dephosphorylation and stabilizes lipid kinase activity.
3. PRKD2 (Serine/threonine-protein kinase D2) up-regulates PI4KB by phosphorylation at Ser294 (SNLKRTAsNPKVENE).
  Evidence (PMID 16912074; Homo sapiens; The effect has been demonstrated using Q9UBF8-2): Binding of 14-3-3 proteins to pi4kiiibeta involved the pkd phosphorylation site ser294, evident from reduced 14-3-3 binding to a s294a pi4kiiibeta mutant. Phospho-specific binding of 14-3-3 proteins to phosphatidylinositol 4-kinase iii beta protects from dephosphorylation and stabilizes lipid kinase activity.
4. STK38 (Serine/threonine-protein kinase 38) up-regulates the activity of PI4KB by phosphorylation at Ser277 (RTHQRSKsDATASIS).
  Evidence (PMID 22445341; Mus musculus, brain): We identified 5 potential NDR1 substrates in the mouse brain and chose two for functional validation. We show that one NDR1 substrate is another kinase, AP-2 associated kinase-1 (AAK1) which regulates dendritic branching as a result of NDR1 phosphorylation. Another substrate is the Rab8 guanine nucleotide exchange factor (GEF) Rabin8 (a Sec2p homolog) which we find is involved in spine synapse formation.